Fatty acid beta-oxidation in Salmonella dublin (strain CT_02021853)

Class: Lipid metabolism

Member: 3-ketoacyl-CoA thiolase, gene fadI (SeD_A2743), UniProt B5FPN2, EC 2.3.1.16
  an acyl-CoA + acetyl-CoA = a 3-oxoacyl-CoA + CoA [RHEA:21564]
  Location: Cytoplasm
  Function: Catalyzes the final step of fatty acid oxidation in which acetyl-CoA is released and the CoA ester of a fatty acid two carbons shorter is formed.
  Evidence for the pathway: by sequence model
Member: Fatty acid oxidation complex subunit alpha, gene fadJ (SeD_A2742), UniProt B5FPN1, EC 4.2.1.17, 5.1.2.3, 1.1.1.35
  a (3S)-3-hydroxyacyl-CoA = a (2E)-enoyl-CoA + H2O [RHEA:16105]
  a 4-saturated-(3S)-3-hydroxyacyl-CoA = a (3E)-enoyl-CoA + H2O [RHEA:20724]
  a (3S)-3-hydroxyacyl-CoA + NAD(+) = a 3-oxoacyl-CoA + NADH + H(+) [RHEA:22432]
  (3S)-3-hydroxybutanoyl-CoA = (3R)-3-hydroxybutanoyl-CoA [RHEA:21760]
  Location: Cytoplasm
  Function: Catalyzes the formation of a hydroxyacyl-CoA by addition of water on enoyl-CoA. Also exhibits 3-hydroxyacyl-CoA epimerase and 3-hydroxyacyl-CoA dehydrogenase activities.
  Evidence for the pathway: by sequence model
